Clomiphene
Rattus norvegicus, Comparative Toxicogenomics Database, MeSH D002996

Clomiphene binds to protein:
- Ar (PMID 14565775)

Clomiphene results in increased activity of protein:
- Esr2 (PMID 19211805)

Interactions in context:
- Clomiphene inhibits the reaction [16 alpha-iodoestradiol binds to ESR2 protein] (PMID 9048584)

Effects on cell and tissue processes:
- Clomiphene results in increased apoptotic process, in Fallopian Tubes, Epithelial Cells (PMID 19211805)
- Estradiol inhibits the reaction [Clomiphene results in increased apoptotic process], in Fallopian Tubes, Epithelial Cells (PMID 19211805)
- Clomiphene results in increased mitotic cell cycle, in Epithelial Cells (PMID 3676402)
- Clomiphene promotes the reaction [Diethylstilbestrol inhibits the reaction [Vitamin K results in increased positive regulation of blood coagulation]], in Blood (PMID 2821645)
- Clomiphene promotes the reaction [Ethinyl Estradiol inhibits the reaction [Vitamin K results in increased positive regulation of blood coagulation]], in Blood (PMID 2821645)
- Clomiphene promotes the reaction [Hexestrol inhibits the reaction [Vitamin K results in increased positive regulation of blood coagulation]], in Blood (PMID 2821645)
